HUWE1 (Homo sapiens): relations recorded in PhosphoSitePlus

HUWE1 has its phosphorylation controlled by ATM [PMID 17478428, 17525332, 18077418, 19413330, 19690332]; ATR [PMID 18077418, 19690332, 21712546, 21983960, 23186163].